Relations of Homo sapiens FBXO47 in Comparative Toxicogenomics Database, through Pathway Commons
Pathway Commons computed the links between genes from records about chemicals. Many just mean that two genes share a chemical or a treatment in the cited papers.

FBXO47 is affected by CGP 52608 [PMID 28238834]; S-(1,2-dichlorovinyl)-L-cysteine [PMID 35811015]; benzo[a]pyrene [PMID 27901495]; rotenone [PMID 29955902].
FBXO47 is in a complex with RORA.